# PflR regulon

Organism: Streptococcus equi subsp. zooepidemicus MGCS10565
Source: RegPrecise 3
Regulator type: Transcription factor
Regulation mode: repressor
Size: 6 genes in 3 operons
Method: comparative genomics reconstruction; positions are relative to the first gene's start codon

Regulated operons:
Operon pflA
  Site: TCGTAATTGATTTATTTACGT at 34 (score 5.8)
  pflA (Sez_1815): Pyruvate formate-lyase activating enzyme (EC 1.97.1.4)
Operon pflB-tal-gldA
  Site: AAGAAAGTTATTTAATTTCGT at -42 (score 5.1)
  pflB (Sez_1808): Pyruvate formate-lyase (EC 2.3.1.54)
  tal (Sez_1807): transaldolase family protein
  gldA (Sez_1806): Glycerol dehydrogenase (EC 1.1.1.6)
Operon pflR-SPy2053
  Site: ACGTAAATAAATCAATTACGA at -83 (score 6.1)
  pflR (Sez_1814): Pyruvate-formate lyase operon transcriptional regulator, DeoR family
  SPy2053 (Sez_1813): Predicted transcriptional regulator, DeoR family

Biological process: Formate metabolism
Regulator family: DeoR
Regulator locus tag: Sez_1814
Regulog: PflR - Streptococcaceae
